# N4-Hydroxy-1-aminopropane
KEGG compound C23095
Also called: N-(3-aminopropyl)hydroxylamine

[Properties]
Formula: C3H10N2O
Exact mass: 90.0793
Mol weight: 90.12

[Reactions]
1,3-Diaminopropane + NADPH + H+ + Oxygen <=> N4-Hydroxy-1-aminopropane + NADP+ + H2O (R13593)
N4-Hydroxy-1-aminopropane + Acetyl-CoA <=> N4-Acetyl-N4-hydroxy-1-aminopropane + CoA (R13594)

[Pathways]
Biosynthesis of various siderophores (map00975)
Metabolic pathways (map01100)
Biosynthesis of secondary metabolites (map01110)

[Modules]
Schizokinen biosynthesis, glutamate => schizokinen (M01054)

[Cross-references]
PubChem: 520621137
